Pathway: glycerophospholipid metabolism
Organism: Bartonella henselae (strain ATCC 49882 / DSM 28221 / CCUG 30454 / Houston 1) (Rochalimaea henselae)

Class: Membrane lipid metabolism

Member: Glycerol-3-phosphate dehydrogenase [NAD(P)+], gene gpsA (BH01260), UniProt Q6G518, EC 1.1.1.94
  dihydroxyacetone phosphate + NADH + H(+) => sn-glycerol 3-phosphate + NAD(+) [RHEA:11092]
  dihydroxyacetone phosphate + NADPH + H(+) => sn-glycerol 3-phosphate + NADP(+) [RHEA:11096]
  Location: Cytoplasm
  Function: Catalyzes the reduction of the glycolytic intermediate dihydroxyacetone phosphate (DHAP) to sn-glycerol 3-phosphate (G3P), the key precursor for phospholipid synthesis.
  Evidence for the pathway: by sequence model
